UMP biosynthesis via de novo pathway in Sulfurihydrogenibium sp. (strain YO3AOP1)

Class: Pyrimidine metabolism

Member: Putative dihydroorotate dehydrogenase A (fumarate), gene pyrD (SYO3AOP1_0163), UniProt B2V726, EC 1.3.98.1
  (S)-dihydroorotate + fumarate = orotate + succinate [RHEA:30059]
  Cofactors: FMN
  Location: Cytoplasm

Sub-pathway: (S)-dihydroorotate from bicarbonate
Step 3 of 3: Dihydroorotase, gene pyrC (SYO3AOP1_1320), UniProt B2V5I6, EC 3.5.2.3
  (S)-dihydroorotate + H2O = N-carbamoyl-L-aspartate + H(+) [RHEA:24296]
  Cofactors: Zn(2+)
  Evidence for the pathway: by sequence model

Sub-pathway: UMP from orotate
Step 2 of 2: Orotidine 5'-phosphate decarboxylase, gene pyrF (SYO3AOP1_1724), UniProt B2V790, EC 4.1.1.23
  orotidine 5'-phosphate + H(+) = UMP + CO2 [RHEA:11596]
  Function: Catalyzes the decarboxylation of orotidine 5'-monophosphate (OMP) to uridine 5'-monophosphate (UMP).
  Evidence for the pathway: by sequence model
